RMRP (Homo sapiens): relations recorded in Comparative Toxicogenomics Database
This database curates links between chemicals and genes. Its gene-to-gene pairs are inferred by rule, often only because both genes are linked to the same chemical, so the cited papers may not show a direct effect.

RMRP has its state changed by AQP7 [PMID 11972053, 32406909]; AQP9 [PMID 11972053, 19341753, 32406909]; AS3MT [PMID 28537708, 32406909]; CTSL [PMID 23968587, 32406909]; GSTO1 [PMID 16930657, 32406909]; PNP [PMID 12928150, 19248796, 32406909]; SLCO1B1 [PMID 16479312, 32406909].
RMRP is affected by arsenite(3-) [PMID 32406909]; bisphenol A [PMID 29718440]; doxorubicin [PMID 29803840]; picene [PMID 32251684].
RMRP is in a complex with G3BP1.